Natriuretic Peptide Clearance Receptor (NPR-C) Pathway as a Novel Therapeutic Target in Obesity-Related Heart Failure With Preserved Ejection Fraction (HFpEF)
Natriuretic Peptide Clearance Receptor (NPR-C) Pathway as a Novel Therapeutic Target in Obesity-Related Heart Failure With Preserved Ejection Fraction (HFpEF). Emmanuel Eroume A. Egom. Front Physiol. 2021;12:674254. PMC8176210, F2

Obesity and associated metabolic traits drive myocardial dysfunction and remodeling in obesity-HFPEF phenotype. Obesity and associated metabolic traits induce a systemic proinflammatory state characterized by high plasma levels of interleukin 6 (IL-6), soluble ST2 (sST2), tumor necrosis factor α (TNF-α), and pentraxin 3. Coronary microvascular endothelial cells produce vascular cell adhesion molecule (VCAM), E-selectin, and reactive oxygen species (ROS). The production of ROS results in reduced NO bioavailability and peroxynitrite (ONOO–) production, both of which may lower soluble guanylate cyclase (sGC) activity in adjacent cardiomyocytes. Lower sGC activity results in decreased cGMP concentration and reduced protein kinase G (PKG) activity. Low PKG activity may trigger a cascade of events leading to cardiomyocyte hypertrophy. E-selectin and VCAM expression in endothelial cells may favor migration into the subendothelium of immune cells, which may release cytokines and growth factors including the fibroblast growth factors (FGF-1 and FGF-2) and platelet-derived growth factor (PDGF). FGF-1, FGF-2, and PDGF activate the membrane tyrosine kinase receptors, which then trigger a full range of intracellular Ras-Raf–mitogen-activated protein kinase (MAPK)/extracellular signal–regulated kinase-MAPK signaling transduction pathways, leading to a down-regulation of NPR-C gene expression. Low NPR-C activity may remove the brake on cardiomyocyte hypertrophy, thereby inducing cardiac fibrosis and remodeling, leading to diastolic dysfunction, the major cardiac functional deficit in HFPEF.

Possible Homo sapiens genes, matched automatically to the figure's text: ADCY1, ADCY2, ADCY3, ADCY4, ADCY5, ADCY6, ADCY7, ADCY8, ADCY9, ADCY10, NPR3, ATP8A2, GNAQ, GNA11, GNA14, GNA15, HSPG2, PLCE1, PLCZ1, PLCB1, PLCB2, PLCB3, PLCB4, PLCD1, PLCD3, PLCD4, PLCG1, PLCG2, MAPK1, MAPK3, MAPK11, MAPK12, MAPK13, MAPK14, MAPK8, MAPK9, MAPK10, AKT1, AKT2, AKT3, PIK3CA, PIK3CB, PIK3CD, PIK3CG, PIK3R3, PIK3R4, PIK3R5, PIK3R6, PIK3R1, PIK3R2
